Caption: Schematic representation of flavonoid pathway in plants. ANR, anthocyanidin reductase; ANS, anthocyanidin synthase; DFR, dihydroflavonol 4-reductase; F3H, flavonoid-3′ hydroxylase; FLS, flavonole synthase; FNS, flavone synthase; GT, glucosyltransferase; LAR, leucoanthocyanidin reductase.
Paper: Flavonoids: a metabolic network mediating plants adaptation to their real estate. Aidyn Mouradov, et al. Front Plant Sci. 2014;5:620. PMC4226159, F1
Pathway figure: Schematic representation of flavonoid pathway in plants
